# heat shock protein Hsp-16.48/Hsp-16.49
KEGG ortholog K19767
Symbol: HSP16.49

Pathways
- Longevity regulating pathway - worm (map04212)
- Longevity regulating pathway - multiple species (map04213)

Genes in model organisms
- Caenorhabditis elegans (nematode): hsp-16.48, hsp-16.49

References
- Hong M et al. Differential hypoxia response of hsp-16 genes in the nematode. J Mol Biol 344:369-81 (2004) PMID:15522291
- Guan S et al. A deuterohemin peptide extends lifespan and increases stress resistance in Caenorhabditis elegans. Free Radic Res 44:813-20 (2010) PMID:20528576
